Regulon: SO0193 regulon
Species: Shewanella sp MR-7
Database: RegPrecise 3
Biological process: Fatty acid metabolism
Regulator family: TetR
Regulator locus tag: Shewmr7_0167
Regulog: SO0193 - Shewanellaceae
Regulator type: Transcription factor
Regulation mode: repressor
Size: 2 genes in 1 operons
Method: comparative genomics reconstruction; positions are relative to the first gene's start codon

Regulated operons:
Operon SO0193-lplT
  Site: ATTTTGAACGTTGTTTTTTAT at -66 (score 6.2)
  SO0193 (Shewmr7_0167): fatty acid metabolism/phospholipid synthesis transcriptional regulator, TetR family
  lplT (Shewmr7_0168): Lysophospholipid transporter LplT / 2-acylglycerophosphoethanolamine acyltransferase (EC 2.3.1.40) / Acyl-[acyl-carrier-protein] synthetase (EC 6.2.1.20)
